A lipid-related gene of Mus musculus (LIPID MAPS Proteome Database).

EC Number: 2.7.12.1
Catalytic Activity: ATP + a protein = ADP + a phosphoprotein.
Enzyme Regulation: Regulates splicing of its own pre-mRNA according to its kinase activity; increased expression of the catalytically active form influences splicing to generate the catalytically inactive splicing variant lacking the kinase domain. Leucettine L41 inhibits its kinase activity and affects the regulation of alternative splicing mediated by phosphorylation of SR proteins. {ECO:0000269 PubMed:21615147, ECO:0000269 PubMed:9315658}.
Function: Dual specificity kinase acting on both serine/threonine and tyrosine-containing substrates. Phosphorylates serine- and arginine-rich (SR) proteins of the spliceosomal complex and may be a constituent of a network of regulatory mechanisms that enable SR proteins to control RNA splicing. Phosphorylates: SRSF1, SRSF3 and PTPN1. Regulates the alternative splicing of tissue factor (F3) pre-mRNA in endothelial cells and adenovirus E1A pre-mRNA. {ECO:0000269 PubMed:9307018, ECO:0000269 PubMed:9315658}.
Ptm: Autophosphorylates on all three types of residues. {ECO:0000269 PubMed:17242355, ECO:0000269 PubMed:9307018}.
Similarity: Belongs to the protein kinase superfamily. CMGC Ser/Thr protein kinase family. Lammer subfamily. {ECO:0000305}.
Similarity: Contains 1 protein kinase domain. {ECO:0000255 PROSITE-ProRule:PRU00159}.
Subcellular Location: Nucleus {ECO:0000269 PubMed:9307018}.
Subunit: Interacts with PPIG and UBL5. {ECO:0000250}.
KEGG pathways: Legionellosis
GO function: ATP binding (IEA); protein serine/threonine kinase activity (IDA); protein serine/threonine/tyrosine kinase activity (IEA); protein tyrosine kinase activity (IDA)
GO process: peptidyl-serine phosphorylation (IDA); peptidyl-threonine phosphorylation (IDA); peptidyl-tyrosine phosphorylation (IDA); protein autophosphorylation (IDA); regulation of RNA splicing (IEA)
GO component: cytoplasm (IEA); nucleus (IDA)
Domains: Protein kinase domain; Protein kinase, ATP binding site; Protein kinase-like domain; Serine/threonine-protein kinase, active site; Serine/threonine/dual specificity protein kinase, catalytic domain

Name of this entry: Clk1, CDC-like kinase 1 (Mus musculus).